Pathway figure: Integrated pathways map of fucosterol in the treatment of NSCLC include (A) the non-small cell lung cancer pathway, marked in yellow as the functional targets of fucosterol, and (B) the key signal transduction pathways
Paper: Exploration in the mechanism of fucosterol for the treatment of non-small cell lung cancer based on network pharmacology and molecular docking. Xiaoling Li, et al. Sci Rep. 2021;11:4901. PMC7921686, F8
Automatic matches of the figure's words to Homo sapiens gene names (unchecked): FHIT, BAD, DAO, CASP9

Caption: The integrated pathways map of fucosterol in the treatment of NSCLC include (A) the non-small cell lung cancer pathway, marked in yellow as the functional targets of fucosterol, and (B) the key signal transduction pathways.
